Organism: Homo sapiens
Category: Drug Action

## Compounds and other labels in the diagram
Butylparaben

Pathway: Butylparaben Drug Metabolism Action Pathway (SMP0145080, PW146748)